# SMOC1
Organism: Homo sapiens
Identifier: Q9H4F8
Protein name: SPARC-related modular calcium-binding protein 1

Regulation collected from pathway and interaction resources:
- AR (Androgen receptor) regulates transcription of SMOC1 [HTRIdb; PMID 20610535]
- E2F4 (Transcription factor E2F4) regulates transcription of SMOC1 [HTRIdb; PMID 17531812]

Intercellular roles and location: ecm, extracellular, ligand, ligand regulator, secreted